D-Sedoheptulose 7-phosphate + D-Glyceraldehyde 3-phosphate = D-Ribose 5-phosphate + D-Xylulose 5-phosphate ( Pentose phosphate cycle )

Organism: Homo sapiens
Source: INOH (Pathway Commons 12) MI0030374

Steps:

Step 1: Transference
D-Xylulose 5-phosphate + D-Ribose 5-phosphate <=> D-Glyceraldehyde 3-phosphate + D-Sedoheptulose 7-phosphate
Location: cell
Catalysed by: TKTL1 | TKT | DKFZP434L1717 (TKTL2)
Where:
  D-Sedoheptulose 7-phosphate = sedoheptulose 7-phosphate
Follows, from another pathway: ATP + D-Ribose 5-phosphate = AMP + D-5-Phospho-ribosyl 1-diphosphate ( Pentose phosphate cycle ); D-Fructose 6-phosphate + D-Glyceraldehyde 3-phosphate = D-Erythrose 4-phosphate + D-Xylulose 5-phosphate ( Pentose phosphate cycle ); D-Ribose 5-phosphate = D-Ribulose 5-phosphate ( Pentose phosphate cycle ); D-Ribose 1-phosphate = D-Ribose 5-phosphate ( Pentose phosphate cycle ); D-Sedoheptulose 7-phosphate + D-Glyceraldehyde 3-phosphate = D-Erythrose 4-phosphate + D-Fructose 6-phosphate ( Pentose phosphate cycle )

Participating genes (3): TKT, TKTL1, TKTL2